BACE1-AS in the regulation of the propagation of C
LncRNA BACE1-AS delays the propagation of Cryptosporidium parvum through regulating cell apoptosis by targeting the miR-6805-5p/IRF3 axis. Shuang Huang, et al. Microbiol Spectr. 2025 Jul;13(7). PMC12211009, F10

Model of BACE1-AS in the regulation of the propagation of C. parvum. BACE1-AS is likely downregulated by the activation of the NF-κB signaling pathway in HCT-8 cells following C. parvum infection. BACE1-AS can sponge miR6805-5p to upregulate the level of IRF3, and then downregulation of BACE1-AS leads to downregulation of IRF3. Downregulated IRF3 can upregulate BCL2 to decrease the apoptosis level of cells, thus promoting the propagation of C. parvum

Text mining of the figure suggests these Homo sapiens genes: BACE1-AS, IRF3, BCL2
